Pathway: carboxydiphenyl ether degradation
Organism: Ectopseudomonas oleovorans (Pseudomonas oleovorans)

Class: Aromatic compound metabolism

Member: Phenoxybenzoate dioxygenase subunit alpha, gene pobA, UniProt Q52185, EC 1.14.12.-
  Cofactors: [2Fe-2S] cluster, Fe cation
  Function: Degrades exclusively diarylether compounds having carboxyl groups in the 3- or 4-position. Yields a hemiacetal that spontaneously hydrolyzes to phenol and protocatechuate.
Member: Phenoxybenzoate dioxygenase subunit beta, gene pobB, UniProt Q52186, EC 1.-.-.-
  Cofactors: FMN
  Function: Degrades exclusively diarylether compounds having carboxyl groups in the 3- or 4-position. Yields a hemiacetal that spontaneously hydrolyzes to phenol and protocatechuate.
